hsa-miR-1273d
Homo sapiens, miRTarBase

Content: experimentally tested microRNA to target interactions; genes are those of the organism named

Weak evidence from HITS-CLIP, PMID 19536157 (2):
- NLRP12 (NLR family pyrin domain containing 12)
- OTUD5 (OTU deubiquitinase 5)

Weak evidence from HITS-CLIP, PMID 23313552 (5):
- ATP1B3 (ATPase Na+/K+ transporting subunit beta 3)
- HS2ST1 (heparan sulfate 2-O-sulfotransferase 1)
- NUDT7 (nudix hydrolase 7)
- NUP155 (nucleoporin 155)
- PLAAT3 (phospholipase A and acyltransferase 3)

Weak evidence from HITS-CLIP, PMID 23824327 (11):
- CERT1 (ceramide transporter 1)
- CBL (Cbl proto-oncogene)
- HNRNPA1 (heterogeneous nuclear ribonucleoprotein A1)
- ARL4C (ARF like GTPase 4C)
- DMAC2L (distal membrane arm assembly component 2 like)
- PTGIS (prostaglandin I2 synthase)
- LANCL3 (LanC like family member 3)
- MAP3K9 (mitogen-activated protein kinase kinase kinase 9)
- SYT11 (synaptotagmin 11)
- FAM221B (family with sequence similarity 221 member B)
- MIDEAS (mitotic deacetylase associated SANT domain protein)

Weak evidence from PAR-CLIP, PMID 20371350 (5):
DIPK1A, EIF1, SLC6A17, TM2D2, TXNIP

Weak evidence from PAR-CLIP, PMID 21572407 (1):
TMEM101

Weak evidence from PAR-CLIP, PMID 22012620 (5):
ADRB1, FAM110C, HNRNPA2B1, MED28, SERPINE1

Weak evidence from PAR-CLIP, PMID 22100165 (1):
CRIPT

Weak evidence from PAR-CLIP, PMID 22291592 (2):
- CD300LG (CD300 molecule like family member g)
- BCL11B (BCL11 transcription factor B)

Weak evidence from PAR-CLIP, PMID 23446348 (7):
NUP50 UBE2A UBE2K EFCAB11 SNX22 ARK2N SEZ6L

Weak evidence from PAR-CLIP, PMID 23592263 (6):
ACBD3, ATP5MC3, CD4, FEM1A, PDIA6, PIGS

Weak evidence from PAR-CLIP, PMID 23708386 (1):
- C2CD4B (C2 calcium dependent domain containing 4B)

Weak evidence from PAR-CLIP, PMID 24398324 (1):
- CGAS (cyclic GMP-AMP synthase)

Weak evidence from PAR-CLIP, PMID 26701625 (2):
- SON (SON DNA and RNA binding protein)
- VAV2 (vav guanine nucleotide exchange factor 2)

Weak evidence from PAR-CLIP, PMID 27292025 (3):
- RBM48 (RNA binding motif protein 48)
- GSR (glutathione-disulfide reductase)
- TMEM33 (transmembrane protein 33)
